The Type C Influenza Virus CM2 Channel (CM2-C) Family (TC 1.A.39)

Transporter Classification Database family. Class 1: Channels/Pores; subclass 1.A: α-Type Channels. 3 transport systems.

1.A.39.1.1  The Type C influenza M2-like protein, CM2, of 374 aas and 2 TMSs near the C-terninus of the protein (Stewart and Pekosz 2012).
  Example: CM2 of Type C influenza virus [Influenza virus]
  Substrates: hydron
  Protein: Q67392 - CM2 aka M - Influenza virus C - 2 TMS - Mitochondrion outer membrane / Multi-pass membrane protein
  PMIDs: 7996141
  Pfam: PF03026, PF03021

1.A.39.1.2  P42 protein of 387 aas and 2 TMSs.
  Example: P42 of Influenza D virus (D/swine/Oklahoma)
  Protein: K9LHF4 - P42 - Influenza D virus (D/swine/Oklahoma/1334/2011) - 2 TMS

1.A.39.1.3  CM2 protein of 105 aas and 2 TMSs. A processed version of 1.A.39.1.1.
  Example: CM2 of Influenza virus type C
  Substrates: hydron
  Protein: I6T2J8 - CM2 protein - Influenza C virus (C/Alberta/3502/2011) - 2 TMS